Organism: Helicobacter pylori (strain J99 / ATCC 700824) (Campylobacter pylori J99)

Sub-pathway: N-acetyl-alpha-D-glucosamine 1-phosphate from alpha-D-glucosamine 6-phosphate (route II)
Step 2 of 2: Bifunctional protein GlmU, gene glmU (jhp_0624), UniProt Q9ZLF6, EC 2.7.7.23, 2.3.1.157
  alpha-D-glucosamine 1-phosphate + acetyl-CoA = N-acetyl-alpha-D-glucosamine 1-phosphate + CoA + H(+) [RHEA:13725]
  N-acetyl-alpha-D-glucosamine 1-phosphate + UTP + H(+) = UDP-N-acetyl-alpha-D-glucosamine + diphosphate [RHEA:13509]
  Cofactors: Mg(2+)
  Location: Cytoplasm
  Function: Catalyzes the last two sequential reactions in the de novo biosynthetic pathway for UDP-N-acetylglucosamine (UDP-GlcNAc). The C-terminal domain catalyzes the transfer of acetyl group from acetyl coenzyme A to glucosamine-1-phosphate (GlcN-1-P) to produce N-acetylglucosamine-1-phosphate (GlcNAc-1-P), which is converted into UDP-GlcNAc by the transfer of uridine 5-monophosphate (from uridine 5-triphosphate), a reaction catalyzed by the N-terminal domain.
  Evidence for the pathway: by sequence model

Sub-pathway: UDP-N-acetyl-alpha-D-glucosamine from N-acetyl-alpha-D-glucosamine 1-phosphate
Step 1 of 1: Bifunctional protein GlmU, gene glmU (jhp_0624), UniProt Q9ZLF6, EC 2.7.7.23, 2.3.1.157
  alpha-D-glucosamine 1-phosphate + acetyl-CoA = N-acetyl-alpha-D-glucosamine 1-phosphate + CoA + H(+) [RHEA:13725]
  N-acetyl-alpha-D-glucosamine 1-phosphate + UTP + H(+) = UDP-N-acetyl-alpha-D-glucosamine + diphosphate [RHEA:13509]
  Cofactors: Mg(2+)
  Location: Cytoplasm
  Evidence for the pathway: by sequence model

Pathway: UDP-N-acetyl-alpha-D-glucosamine biosynthesis (nucleotide-sugar biosynthesis) in Helicobacter pylori (strain J99 / ATCC 700824) (Campylobacter pylori J99).
